YNL097C-B (PLS1) regulates lysine biogenesis and LYS1 is required for PLS1 import into the peroxisome
GO-CAM causal activity model. Organism: Saccharomyces cerevisiae S288C.
Gene products: AIM11, AIM39, ALG14, DPL1, LYS1, MCM6, MGT1, MMM1, PLS1, PTC1, RMD6, RPC10, SAN1, SEN2, SHY1, TAF12, YHL048C-A, YIP3

Steps, upstream to downstream:
1. activity of PLS1 [mutant phenotype, no data found: GO_REF:0000015, PMID 35563734]
   is causally upstream of or within step 2 (regulation of lysine biosynthetic process via aminoadipic acid) [mutant phenotype: PMID 35563734]

2. regulation of lysine biosynthetic process via aminoadipic acid
   occurs in: peroxisomal matrix (existence overlaps cellular response to glucose stimulus; existence overlaps cellular response to amino acid starvation) [PMID 35563734]

3. activity of LYS1 [mutant phenotype: PMID 35563734]
   is causally upstream of or within step 4 (protein import into peroxisome matrix) [mutant phenotype: PMID 35563734]

4. protein import into peroxisome matrix
   input: PLS1 [PMID 35563734]
Other statements:
- AIM11 (located in peroxisome (existence overlaps cellular response to glucose stimulus)) [high throughput direct assay: PMID 35563734]
- AIM39 (located in peroxisome (existence overlaps cellular response to glucose stimulus)) [high throughput direct assay: PMID 35563734]
- ALG14 (located in peroxisome) [high throughput direct assay: PMID 35563734]
- DPL1 (located in peroxisome) [high throughput direct assay: PMID 35563734]
- MCM6 (located in peroxisome) [high throughput direct assay: PMID 35563734]
- MGT1 (located in peroxisome) [high throughput direct assay: PMID 35563734]
- MMM1 (located in peroxisome (existence overlaps cellular response to glucose stimulus)) [high throughput direct assay: PMID 35563734]
- PLS1 (located in cytosol) [direct assay: PMID 35563734]
- PTC1 (located in peroxisome) [direct assay: PMID 35563734]
- RMD6 (located in peroxisome) [direct assay: PMID 35563734]
- RPC10 (located in peroxisome) [direct assay: PMID 35563734]
- SAN1 (located in peroxisome) [high throughput direct assay: PMID 35563734]
- SEN2 (located in peroxisome (existence overlaps cellular response to oleic acid)) [high throughput direct assay: PMID 35563734]
- SHY1 (located in peroxisome) [high throughput direct assay: PMID 35563734]
- TAF12 (located in peroxisome) [high throughput direct assay: PMID 35563734]
- YHL048C-A (located in peroxisome (existence overlaps cellular response to oleic acid)) [high throughput direct assay: PMID 35563734]
- YIP3 (located in peroxisome) [direct assay: PMID 35563734]